# OPRD1 (opioid receptor delta 1)

Organism: Homo sapiens
Source: CollecTRI2
Regulator class: other regulator or complex
Content: signed links from curated resources and from text mining of abstracts (ExTRI2); counts in brackets are statements of an increase or a decrease

Repressed targets (1):
- SNCA (synuclein alpha): GOA; PMID 24613828
